MNXR118854: reaction in the MetaNetX namespace

Reaction: FADH2 (MNXM1105762) + 8-desmethylnovobiocic acid (MNXM145701) + 4 H(+) (MNXM1) + O2 (MNXM735438) + chloride (MNXM735978) = FAD (MNXM1364149) + Chlorobiocic acid (MNXM6208) + 2 H2O (WATER)
Mass and charge balanced.
Compounds:
- FADH2 (MNXM1105762; chebi:58307), C27H33N9O15P2, charge -2, SMILES CC1=CC2=C(C=C1C)N(C[C@H](O)[C@H](O)[C@H](O)COP(=O)([O-])OP(=O)([O-])OC[C@H]1O[C@@H](N3C=NC4=C3N=CN=C4N)[C@H](O)[C@@H]1O)C1=C(N2)C(=O)NC(=O)N1
- 8-desmethylnovobiocic acid (MNXM145701; chebi:73954), C21H18NO6, charge -1, SMILES CC(C)=CCC1=CC(C(=O)NC2=C([O-])C3=C(C=C(O)C=C3)OC2=O)=CC=C1O
- H(+) (MNXM1; mnx:PROTON), H, charge 1, SMILES [H+]
- O2 (MNXM735438; chebi:15379), O2, charge 0, SMILES O=O
- chloride (MNXM735978; chebi:17996), Cl, charge -1, SMILES [Cl-]
- FAD (MNXM1364149; chebi:57692), C27H33N9O15P2, charge 0, SMILES CC1=CC2=C(C=C1C)N(C[C@H](O)[C@H](O)[C@H](O)COP(=O)(O)OP(=O)(O)OC[C@H]1O[C@@H](N3C=NC4=C3N=CN=C4N)[C@H](O)[C@@H]1O)C1=NC(=O)NC(=O)C1=N2
- Chlorobiocic acid (MNXM6208; chebi:31395), C21H18ClNO6, charge 0, SMILES CC(C)=CCC1=C(O)C=CC(C(=O)NC2=C(O)C3=CC=C(O)C(Cl)=C3OC2=O)=C1
- H2O (WATER; mnx:WATER), H2O, charge 0, SMILES [H]O[H]
EC numbers: 1.14.14

The same reaction in each source database:
- MetaCyc RXN-14684: 8-demethylnovobiocic acid + chloride + FADH2 + dioxygen => clorobiocic acid + FAD + 2 H2O
- ModelSEED rxn47405: O2 + Cl- + FADH2 + 8-Demethylnovobiocic acid = 2 H2O + FAD + Chlorobiocic acid
